Organism: Homo sapiens

Complexes listed under this subunit:
- [this subunit] x4 [PDB; PDB:5e9j, PDB:3bgv, PDB:8q8g, PDB:5e9w, PDB:8q9w, PDB:3epp, PDB:8q69]
- mRNA cap guanine-N7 methyltransferase complex: [this subunit] x2, RAMAC x2 [ComplexPortal, PDB; PMID 30252202, 14755292, 27422871; PDB:5e8j, PDB:5E8J]

Subunit: RNMT